quinoline-val-asp(OMe)-CH2-OPH
Mus musculus, Comparative Toxicogenomics Database, MeSH C468548

Interactions in context:
- quinoline-val-asp(OMe)-CH2-OPH inhibits the reaction [Ethanol results in increased activity of CDK5 protein] (PMID 30143782)
- quinoline-val-asp(OMe)-CH2-OPH inhibits the reaction [[Ethanol results in increased activity of CDK5 protein] which results in increased degradation of CDK5R1 protein] (PMID 30143782)

Effects on cell and tissue processes:
- quinoline-val-asp(OMe)-CH2-OPH inhibits the reaction [Paclitaxel results in increased apoptotic DNA fragmentation], in Embryo, Mammalian, Fibroblasts, Cells, Cultured (PMID 17652622)
- quinoline-val-asp(OMe)-CH2-OPH inhibits the reaction [Ammonium Chloride results in decreased cellular metabolic process], in Skin, Cell Line, Tumor (PMID 31310755)
- quinoline-val-asp(OMe)-CH2-OPH inhibits the reaction [bafilomycin A1 results in decreased cellular metabolic process], in Skin, Cell Line, Tumor (PMID 31310755)
- quinoline-val-asp(OMe)-CH2-OPH inhibits the reaction [Chloroquine results in decreased cellular metabolic process], in Skin, Cell Line, Tumor (PMID 31310755)
- quinoline-val-asp(OMe)-CH2-OPH inhibits the reaction [Paclitaxel affects regulation of mitochondrial membrane potential], in Embryo, Mammalian, Fibroblasts, Cells, Cultured (PMID 17652622)
